YdcR regulon
Shewanella sp ANA-3, RegPrecise 3

Regulator family: GntR/MocR
Regulator locus tag: Shewana3_0929
Regulog: YdcR - Shewanellaceae
Regulator type: Transcription factor
Size: 2 genes in 1 operons
Method: comparative genomics reconstruction; positions are relative to the first gene's start codon

Regulated operons:
- PF01654-PF02322. Site: ATCTGTTATAGCTAA-(9)-TTCTGTATCTGTTAT at -147 (score 9.1). Genes: PF01654 (Shewana3_0928): Cytochrome d ubiquinol oxidase subunit I (EC 1.10.3.-); PF02322 (Shewana3_0927): Cytochrome d ubiquinol oxidase subunit II (EC 1.10.3.-).
